L-Homocysteic acid
KEGG compound C16511
Also called: (2S)-2-Amino-4-sulfobutanoic acid

Properties
  Formula: C4H9NO5S
  Exact mass: 183.0201
  Mol weight: 183.19

Pathways
  Neuroactive ligand-receptor interaction (map04080)

Cross-references
  CAS: 14857-77-3
  PubChem: 49661771
  ChEBI: 132223
  PDB-CCD: HJT[PDBj]
  NIKKAJI: J231.838E
